NosF, Dehydrogenase (MITE MITE0000259; uniprot UPI0001AABFA7, genpept ACR48335.1)

Organism: Streptomyces actuosus
Cluster: nosiheptide (MIBiG BGC0000610)
Auxiliary enzymes: NosG (E1-YcaO didomain protein); NosH (Ocin-ThiF-like protein)
Interacts with NosGH in the formation of thiazole moieties in the nosiheptide biosynthetic pathway.

Reaction 1: dehydrogenation. Dehydrogenation of thiazolines to thiazoles in nosiheptide pathway. Current data indicates that full leader peptide is required for substrate recognition.
  CCC(C)C(NC(=O)C(CC(=O)O)NC(=O)C(CC(C)C)NC(=O)C(CC(=O)O)NC(=O)C(CO)NC(=O)C(CC(C)C)NC(=O)C(Cc1c[nH]cn1)NC(=O)C(C)NC(=O)C(C)NC(=O)C(CC(=O)O)NC(=O)C(N)CCSC)C(=O)NC(CC(=O)O)C(=O)NC(C)C(=O)NC(CC(C)C)C(=O)NC(CCC(=O)O)C(=O)NC(C(=O)NC(CO)C(=O)NC(CCC(=O)O)C(=O)NC(Cc1ccccc1)C(=O)NC(CC(C)C)C(=O)NC(CC(=O)O)C(=O)NC(CCC(=O)O)C(=O)NC(CO)C(=O)NC(CCCNC(=N)N)C(=O)NC(CC(C)C)C(=O)NC(CCC(=O)O)C(=O)NC(CC(=O)O)C(=O)NC(CO)C(=O)NC(CCC(=O)O)C(=O)NC(C(=O)NC(C(=O)NC(C)C(=O)NC(CCCCN)C(=O)NC(C(=O)NC(CCSC)C(=O)NC(CO)C(=O)NC(C)C(=O)NC(CO)C1=NC(C(=O)NC(C(=O)NC(C2=NC(C(=O)NC(CCC(=O)O)C3=NC(C(=O)NC(CS)C4=NC(C(=O)NC(CO)C5=NC(C(=O)NC(CO)C(=O)NC(CO)C(=O)O)CS5)CS4)CS3)CS2)C(C)O)C(C)O)CS1)C(C)C)C(C)C)C(C)C)C(C)CC => CCC(C)C(NC(=O)C(CC(=O)O)NC(=O)C(CC(C)C)NC(=O)C(CC(=O)O)NC(=O)C(CO)NC(=O)C(CC(C)C)NC(=O)C(Cc1c[nH]cn1)NC(=O)C(C)NC(=O)C(C)NC(=O)C(CC(=O)O)NC(=O)C(N)CCSC)C(=O)NC(CC(=O)O)C(=O)NC(C)C(=O)NC(CC(C)C)C(=O)NC(CCC(=O)O)C(=O)NC(C(=O)NC(CO)C(=O)NC(CCC(=O)O)C(=O)NC(Cc1ccccc1)C(=O)NC(CC(C)C)C(=O)NC(CC(=O)O)C(=O)NC(CCC(=O)O)C(=O)NC(CO)C(=O)NC(CCCNC(=N)N)C(=O)NC(CC(C)C)C(=O)NC(CCC(=O)O)C(=O)NC(CC(=O)O)C(=O)NC(CO)C(=O)NC(CCC(=O)O)C(=O)NC(C(=O)NC(C(=O)NC(C)C(=O)NC(CCCCN)C(=O)NC(C(=O)NC(CCSC)C(=O)NC(CO)C(=O)NC(C)C(=O)NC(CO)c1nc(C(=O)NC(C(=O)NC(c2nc(C(=O)NC(CCC(=O)O)c3nc(C(=O)NC(CS)c4nc(C(=O)NC(CO)c5nc(C(=O)NC(CO)C(=O)NC(CO)C(=O)O)cs5)cs4)cs3)cs2)C(C)O)C(C)O)cs1)C(C)C)C(C)C)C(C)C)C(C)CC (Thiazole-formation on modified NosM precursor peptide in nosiheptide biosynthetic pathway.) [intermediate]
  reaction SMARTS: [#6:1]-[#6:2]-[#6:3](-[#6:5](-[#6:81](-[#7:83]-[#6:84](-[#6:89](-[#7:91]-[#6:92](-[#6:94](-[#7:96]-[#6:97](-[#6:102](-[#7:104]-[#6:105](-[#6:111](-[#7:113]-[#6:114](-[#6:363](-[#6:365]-[#6:366])-[#6:364])-[#6:115](-[#7:117]-[#6:118](-[#6:121](-[#7:123]-[#6:124](-[#6:130](-[#7:132]-[#6:133](-[#6:141](-[#7:143]-[#6:144](-[#6:149](-[#7:151]-[#6:152](-[#6:157](-[#7:159]-[#6:160](-[#6:166](-[#7:168]-[#6:169](-[#6:172](-[#7:174]-[#6:175](-[#6:183](-[#7:185]-[#6:186](-[#6:191](-[#7:193]-[#6:194](-[#6:200](-[#7:202]-[#6:203](-[#6:208](-[#7:210]-[#6:211](-[#6:214](-[#7:216]-[#6:217](-[#6:223](-[#7:225]-[#6:226](-[#6:360](-[#6:362])-[#6:361])-[#6:227](-[#7:229]-[#6:230](-[#6:357](-[#6:359])-[#6:358])-[#6:231](-[#7:233]-[#6:234](-[#6:236](-[#7:238]-[#6:239](-[#6:245](-[#7:247]-[#6:248](-[#6:354](-[#6:356])-[#6:355])-[#6:249](-[#7:251]-[#6:252](-[#6:257](-[#7:259]-[#6:260](-[#6:263](-[#7:265]-[#6:266](-[#6:268](-[#7:270]-[#6:271](-[#6:274]1=[#7:276]-[#6:277](-[#6:280](-[#7:282]-[#6:283](-[#6:351](-[#8:353])-[#6:352])-[#6:284](-[#7:286]-[#6:287](-[#6:348](-[#8:350])-[#6:349])-[#6:288]2=[#7:290]-[#6:291](-[#6:294](-[#7:296]-[#6:297](-[#6:303]3=[#7:305]-[#6:306](-[#6:309](-[#7:311]-[#6:312](-[#6:315]4=[#7:317]-[#6:318](-[#6:321](-[#7:323]-[#6:324](-[#6:327]5=[#7:329]-[#6:330](-[#6:333](-[#7:335]-[#6:336](-[#6:339](-[#7:341]-[#6:342](-[#6:345](-[#8:347])=[#8:346])-[#6:343]-[#8:344])=[#8:340])-[#6:337]-[#8:338])=[#8:334])-[#6:331]-[#16:332]-5)-[#6:325]-[#8:326])=[#8:322])-[#6:319]-[#16:320]-4)-[#6:313]-[#16:314])=[#8:310])-[#6:307]-[#16:308]-3)-[#6:298]-[#6:299]-[#6:300](-[#8:302])=[#8:301])=[#8:295])-[#6:292]-[#16:293]-2)=[#8:285])=[#8:281])-[#6:278]-[#16:279]-1)-[#6:272]-[#8:273])=[#8:269])-[#6:267])=[#8:264])-[#6:261]-[#8:262])=[#8:258])-[#6:253]-[#6:254]-[#16:255]-[#6:256])=[#8:250])=[#8:246])-[#6:240]-[#6:241]-[#6:242]-[#6:243]-[#7:244])=[#8:237])-[#6:235])=[#8:232])=[#8:228])=[#8:224])-[#6:218]-[#6:219]-[#6:220](-[#8:222])=[#8:221])=[#8:215])-[#6:212]-[#8:213])=[#8:209])-[#6:204]-[#6:205](-[#8:207])=[#8:206])=[#8:201])-[#6:195]-[#6:196]-[#6:197](-[#8:199])=[#8:198])=[#8:192])-[#6:187]-[#6:188](-[#6:190])-[#6:189])=[#8:184])-[#6:176]-[#6:177]-[#6:178]-[#7:179]-[#6:180](-[#7:182])=[#7:181])=[#8:173])-[#6:170]-[#8:171])=[#8:167])-[#6:161]-[#6:162]-[#6:163](-[#8:165])=[#8:164])=[#8:158])-[#6:153]-[#6:154](-[#8:156])=[#8:155])=[#8:150])-[#6:145]-[#6:146](-[#6:147])-[#6:148])=[#8:142])-[#6:134]-[#6:135]1:[#6:140]:[#6:139]:[#6:138]:[#6:137]:[#6:136]:1)=[#8:131])-[#6:125]-[#6:126]-[#6:127](-[#8:129])=[#8:128])=[#8:122])-[#6:119]-[#8:120])=[#8:116])=[#8:112])-[#6:106]-[#6:107]-[#6:108](-[#8:110])=[#8:109])=[#8:103])-[#6:98]-[#6:99](-[#6:100])-[#6:101])=[#8:95])-[#6:93])=[#8:90])-[#6:85]-[#6:86](-[#8:88])=[#8:87])=[#8:82])-[#7:6]-[#6:7](-[#6:9](-[#7:14]-[#6:15](-[#6:17](-[#7:22]-[#6:23](-[#6:25](-[#7:30]-[#6:31](-[#6:33](-[#7:36]-[#6:37](-[#6:39](-[#7:44]-[#6:45](-[#6:47](-[#7:54]-[#6:55](-[#6:57](-[#7:59]-[#6:60](-[#6:62](-[#7:64]-[#6:65](-[#6:67](-[#7:72]-[#6:73](-[#6:75](-[#6:77]-[#6:78]-[#16:79]-[#6:80])-[#7:76])=[#8:74])-[#6:68]-[#6:69](-[#8:71])=[#8:70])=[#8:66])-[#6:63])=[#8:61])-[#6:58])=[#8:56])-[#6:48]-[#6:49]1:[#7:53]:[#6:52]:[#7:51]:[#6:50]:1)=[#8:46])-[#6:40]-[#6:41](-[#6:42])-[#6:43])=[#8:38])-[#6:34]-[#8:35])=[#8:32])-[#6:26]-[#6:27](-[#8:29])=[#8:28])=[#8:24])-[#6:18]-[#6:19](-[#6:20])-[#6:21])=[#8:16])-[#6:10]-[#6:11](-[#8:13])=[#8:12])=[#8:8])-[#6:4]>>[#6:1]-[#6:2]-[#6:3](-[#6:5](-[#6:81](-[#7:83]-[#6:84](-[#6:89](-[#7:91]-[#6:92](-[#6:94](-[#7:96]-[#6:97](-[#6:102](-[#7:104]-[#6:105](-[#6:111](-[#7:113]-[#6:114](-[#6:363](-[#6:365]-[#6:366])-[#6:364])-[#6:115](-[#7:117]-[#6:118](-[#6:121](-[#7:123]-[#6:124](-[#6:130](-[#7:132]-[#6:133](-[#6:141](-[#7:143]-[#6:144](-[#6:149](-[#7:151]-[#6:152](-[#6:157](-[#7:159]-[#6:160](-[#6:166](-[#7:168]-[#6:169](-[#6:172](-[#7:174]-[#6:175](-[#6:183](-[#7:185]-[#6:186](-[#6:191](-[#7:193]-[#6:194](-[#6:200](-[#7:202]-[#6:203](-[#6:208](-[#7:210]-[#6:211](-[#6:214](-[#7:216]-[#6:217](-[#6:223](-[#7:225]-[#6:226](-[#6:360](-[#6:362])-[#6:361])-[#6:227](-[#7:229]-[#6:230](-[#6:357](-[#6:359])-[#6:358])-[#6:231](-[#7:233]-[#6:234](-[#6:236](-[#7:238]-[#6:239](-[#6:245](-[#7:247]-[#6:248](-[#6:354](-[#6:356])-[#6:355])-[#6:249](-[#7:251]-[#6:252](-[#6:257](-[#7:259]-[#6:260](-[#6:263](-[#7:265]-[#6:266](-[#6:268](-[#7:270]-[#6:271](-[#6:274]1:[#7:276]:[#6:277](-[#6:280](-[#7:282]-[#6:283](-[#6:351](-[#8:353])-[#6:352])-[#6:284](-[#7:286]-[#6:287](-[#6:348](-[#8:350])-[#6:349])-[#6:288]2:[#7:290]:[#6:291](-[#6:294](-[#7:296]-[#6:297](-[#6:303]3:[#7:305]:[#6:306](-[#6:309](-[#7:311]-[#6:312](-[#6:315]4:[#7:317]:[#6:318](-[#6:321](-[#7:323]-[#6:324](-[#6:327]5:[#7:329]:[#6:330](-[#6:333](-[#7:335]-[#6:336](-[#6:339](-[#7:341]-[#6:342](-[#6:345](-[#8:347])=[#8:346])-[#6:343]-[#8:344])=[#8:340])-[#6:337]-[#8:338])=[#8:334]):[#6:331]:[#16:332]:5)-[#6:325]-[#8:326])=[#8:322]):[#6:319]:[#16:320]:4)-[#6:313]-[#16:314])=[#8:310]):[#6:307]:[#16:308]:3)-[#6:298]-[#6:299]-[#6:300](-[#8:302])=[#8:301])=[#8:295]):[#6:292]:[#16:293]:2)=[#8:285])=[#8:281]):[#6:278]:[#16:279]:1)-[#6:272]-[#8:273])=[#8:269])-[#6:267])=[#8:264])-[#6:261]-[#8:262])=[#8:258])-[#6:253]-[#6:254]-[#16:255]-[#6:256])=[#8:250])=[#8:246])-[#6:240]-[#6:241]-[#6:242]-[#6:243]-[#7:244])=[#8:237])-[#6:235])=[#8:232])=[#8:228])=[#8:224])-[#6:218]-[#6:219]-[#6:220](-[#8:222])=[#8:221])=[#8:215])-[#6:212]-[#8:213])=[#8:209])-[#6:204]-[#6:205](-[#8:207])=[#8:206])=[#8:201])-[#6:195]-[#6:196]-[#6:197](-[#8:199])=[#8:198])=[#8:192])-[#6:187]-[#6:188](-[#6:190])-[#6:189])=[#8:184])-[#6:176]-[#6:177]-[#6:178]-[#7:179]-[#6:180](-[#7:182])=[#7:181])=[#8:173])-[#6:170]-[#8:171])=[#8:167])-[#6:161]-[#6:162]-[#6:163](-[#8:165])=[#8:164])=[#8:158])-[#6:153]-[#6:154](-[#8:156])=[#8:155])=[#8:150])-[#6:145]-[#6:146](-[#6:147])-[#6:148])=[#8:142])-[#6:134]-[#6:135]1:[#6:140]:[#6:139]:[#6:138]:[#6:137]:[#6:136]:1)=[#8:131])-[#6:125]-[#6:126]-[#6:127](-[#8:129])=[#8:128])=[#8:122])-[#6:119]-[#8:120])=[#8:116])=[#8:112])-[#6:106]-[#6:107]-[#6:108](-[#8:110])=[#8:109])=[#8:103])-[#6:98]-[#6:99](-[#6:100])-[#6:101])=[#8:95])-[#6:93])=[#8:90])-[#6:85]-[#6:86](-[#8:88])=[#8:87])=[#8:82])-[#7:6]-[#6:7](-[#6:9](-[#7:14]-[#6:15](-[#6:17](-[#7:22]-[#6:23](-[#6:25](-[#7:30]-[#6:31](-[#6:33](-[#7:36]-[#6:37](-[#6:39](-[#7:44]-[#6:45](-[#6:47](-[#7:54]-[#6:55](-[#6:57](-[#7:59]-[#6:60](-[#6:62](-[#7:64]-[#6:65](-[#6:67](-[#7:72]-[#6:73](-[#6:75](-[#6:77]-[#6:78]-[#16:79]-[#6:80])-[#7:76])=[#8:74])-[#6:68]-[#6:69](-[#8:71])=[#8:70])=[#8:66])-[#6:63])=[#8:61])-[#6:58])=[#8:56])-[#6:48]-[#6:49]1:[#7:53]:[#6:52]:[#7:51]:[#6:50]:1)=[#8:46])-[#6:40]-[#6:41](-[#6:42])-[#6:43])=[#8:38])-[#6:34]-[#8:35])=[#8:32])-[#6:26]-[#6:27](-[#8:29])=[#8:28])=[#8:24])-[#6:18]-[#6:19](-[#6:20])-[#6:21])=[#8:16])-[#6:10]-[#6:11](-[#8:13])=[#8:12])=[#8:8])-[#6:4]
  evidence: Heterologous expression, Knock-out studies; doi:10.1021/jacs.5c03922

References: doi:10.1021/cb900133x, doi:10.1021/jacs.5c03922